H2BC8 (Homo sapiens): relations recorded in PhosphoSitePlus

H2BC8 has its phosphorylation controlled by AURKB [PMID 21253578, 22267324, 22617229, 24719451, 25884760, 27251275].